RHEA:47844: thiamine phosphate synthase (part 1 of 2)

Enzyme classification: EC 2.5.1.3, thiamine phosphate synthase
Equation: 2-[(2R,5Z)-2-carboxy-4-methylthiazol-5(2H)-ylidene]ethyl phosphate + 4-amino-2-methyl-5-(diphosphooxymethyl)pyrimidine + 2 H(+) = thiamine phosphate + CO2 + diphosphate
Left side:
- 2-[(2R,5Z)-2-carboxy-4-methylthiazol-5(2H)-ylidene]ethyl phosphate [(R,Z)- 2-carboxylato-4-methyl-5-[(2-phosphonatooxy)ethylidene]-2,5-dihydrothiazole(3−)]: CHEBI:62899; formula C7H7NO6PS, charge -3; SMILES CC1=N[C@@H](C(=O)[O-])S/C1=C\COP(=O)([O-])[O-]
- 4-amino-2-methyl-5-(diphosphooxymethyl)pyrimidine [4-amino-2-methyl-5-diphosphonatooxymethylpyrimidine(3−)]: CHEBI:57841; formula C6H8N3O7P2, charge -3; SMILES Cc1ncc(COP(=O)([O-])OP(=O)([O-])[O-])c(N)n1
- 2 x H(+) [hydron]: CHEBI:15378; formula H, charge 1; SMILES [H+]
Right side:
- thiamine phosphate [thiamine(1+) monophosphate(2−)]: CHEBI:37575; formula C12H16N4O4PS, charge -1; SMILES Cc1ncc(C[n+]2csc(CCOP(=O)([O-])[O-])c2C)c(N)n1
- CO2 [carbon dioxide]: CHEBI:16526; formula CO2, charge 0; SMILES O=C=O
- diphosphate [diphosphate(3−)]: CHEBI:33019; formula HO7P2, charge -3; SMILES O=P([O-])([O-])OP(=O)([O-])O
Reaction SMILES (left to right): CC1=N[C@@H](C(=O)[O-])S/C1=C\COP(=O)([O-])[O-].CC1=NC(N)=C(COP(=O)([O-])OP(=O)([O-])[O-])C=N1.[H+].[H+]>>CC1=NC(N)=C(C[N+]2=CSC(CCOP(=O)([O-])[O-])=C2C)C=N1.O=C=O.O=P([O-])([O-])OP(=O)([O-])O
Status: approved, chemically balanced.
Cross-references: EcoCyc RXN-12611; MetaCyc RXN-12611; KEGG R11312
Comment: Published in: "Biosynthesis of Thiamin I: The Function of the thiE Gene Product." Backstrom AD, McMordie RAS, Begley TP J Am Chem Soc 117: 2351-2352 (1995).

Enzymes curated in Swiss-Prot (346 proteins, 341 organisms):
- Arabidopsis thaliana (Mouse-ear cress): TH1, Thiamine biosynthetic bifunctional enzyme TH1, chloroplastic (Q5M731; experimental; PMID:16666289)
- Bacillus subtilis (strain 168): thiE, Thiamine-phosphate synthase (P39594; experimental; PMID:9139923)
- Brassica napus (Rape): BTH1, Thiamine biosynthetic bifunctional enzyme BTH1, chloroplastic (O48881; experimental; PMID:9700068)
- Escherichia coli (strain K12): thiE, Thiamine-phosphate synthase (P30137; experimental)
- Mycobacterium tuberculosis (strain ATCC 25618 / H37Rv): thiE, Thiamine-phosphate synthase (P9WG75; experimental; PMID:21818324)
- Thermotoga maritima (strain ATCC 43589 / DSM 3109 / JCM 10099 / NBRC 100826 / MSB8): thiDN, Bifunctional thiamine biosynthesis protein ThiDN (Q9WZP7; experimental; PMID:12794638)
- Acidithiobacillus ferrooxidans (strain ATCC 23270 / DSM 14882 / CIP 104768 / NCIMB 8455) (Ferrobacillus ferrooxidans (strain ATCC 23270)): thiE, Thiamine-phosphate synthase (B7JBI2; by sequence model)
- Acidithiobacillus ferrooxidans (strain ATCC 53993 / BNL-5-31) (Leptospirillum ferrooxidans (ATCC 53993)): thiE, Thiamine-phosphate synthase (B5ERP0; by sequence model)
- Acidothermus cellulolyticus (strain ATCC 43068 / DSM 8971 / 11B): thiE, Thiamine-phosphate synthase (A0LTK3; by sequence model)
- Actinobacillus pleuropneumoniae serotype 7 (strain AP76): thiE, Thiamine-phosphate synthase (B3GX82; by sequence model)
- Actinobacillus succinogenes (strain ATCC 55618 / DSM 22257 / CCUG 43843 / 130Z): thiE, Thiamine-phosphate synthase (A6VPG9; by sequence model)
- Agrobacterium fabrum (strain C58 / ATCC 33970) (Agrobacterium tumefaciens (strain C58)): thiE, Thiamine-phosphate synthase (Q8UAS8; by sequence model)
- Albidiferax ferrireducens (strain ATCC BAA-621 / DSM 15236 / T118) (Rhodoferax ferrireducens): thiE, Thiamine-phosphate synthase (Q21VL5; by sequence model)
- Alcanivorax borkumensis (strain ATCC 700651 / DSM 11573 / NCIMB 13689 / SK2): thiE, Thiamine-phosphate synthase (Q0VSP5; by sequence model)
- Alkaliphilus metalliredigens (strain QYMF): thiE, Thiamine-phosphate synthase (A6TMN5; by sequence model)
- Alkaliphilus oremlandii (strain OhILAs) (Clostridium oremlandii (strain OhILAs)): thiE, Thiamine-phosphate synthase (A8MK92; by sequence model)
- Anaeromyxobacter dehalogenans (strain 2CP-C): thiE, Thiamine-phosphate synthase (Q2IM25; by sequence model)
- Anoxybacillus flavithermus (strain DSM 21510 / WK1): thiE, Thiamine-phosphate synthase (B7GKQ8; by sequence model)
- Aquifex aeolicus (strain VF5): thiE1, Thiamine-phosphate synthase 1 (O66833; by sequence model); thiE2, Putative thiamine-phosphate synthase 2 (O67378)
- Archaeoglobus fulgidus (strain ATCC 49558 / DSM 4304 / JCM 9628 / NBRC 100126 / VC-16): thiE, Thiamine-phosphate synthase (O28205; by sequence model)
- Aromatoleum aromaticum (strain DSM 19018 / LMG 30748 / EbN1) (Azoarcus sp. (strain EbN1)): thiE, Thiamine-phosphate synthase (Q5P6J5; by sequence model)
- Arthrobacter sp. (strain FB24): thiE, Thiamine-phosphate synthase (A0JYP1; by sequence model)
- Azoarcus olearius: thiE, Thiamine-phosphate synthase (A1KB60; by sequence model)
- Azorhizobium caulinodans (strain ATCC 43989 / DSM 5975 / JCM 20966 / LMG 6465 / NBRC 14845 / NCIMB 13405 / ORS 571): thiE, Thiamine-phosphate synthase (A8IGE6; by sequence model)
- Azotobacter vinelandii (strain DJ / ATCC BAA-1303): thiE, Thiamine-phosphate synthase (C1DMY6; by sequence model)
- Bacillus anthracis: thiE, Thiamine-phosphate synthase (Q81Z95; by sequence model)
- Bacillus anthracis (strain A0248): thiE, Thiamine-phosphate synthase (C3PBW1; by sequence model)
- Bacillus anthracis (strain CDC 684 / NRRL 3495): thiE, Thiamine-phosphate synthase (C3L627; by sequence model)
- Bacillus cereus (strain 03BB102): thiE, Thiamine-phosphate synthase (C1EVE6; by sequence model)
- Bacillus cereus (strain AH187): thiE, Thiamine-phosphate synthase (B7HT70; by sequence model)
- Bacillus cereus (strain AH820): thiE, Thiamine-phosphate synthase (B7JN72; by sequence model)
- Bacillus cereus (strain ATCC 10987 / NRS 248): thiE, Thiamine-phosphate synthase (P61410; by sequence model)
- Bacillus cereus (strain ATCC 14579 / DSM 31 / CCUG 7414 / JCM 2152 / NBRC 15305 / NCIMB 9373 / NCTC 2599 / NRRL B-3711): thiE, Thiamine-phosphate synthase (Q81IG8; by sequence model)
- Bacillus cereus (strain B4264): thiE, Thiamine-phosphate synthase (B7H7H5; by sequence model)
- Bacillus cereus (strain Q1): thiE, Thiamine-phosphate synthase (B9J2L5; by sequence model)
- Bacillus cereus (strain ZK / E33L): thiE, Thiamine-phosphate synthase (Q63GK3; by sequence model)
- Bacillus cytotoxicus (strain DSM 22905 / CIP 110041 / 391-98 / NVH 391-98): thiE, Thiamine-phosphate synthase (A7GKR4; by sequence model)
- Bacillus licheniformis (strain ATCC 14580 / DSM 13 / JCM 2505 / CCUG 7422 / NBRC 12200 / NCIMB 9375 / NCTC 10341 / NRRL NRS-1264 / Gibson 46): thiE, Thiamine-phosphate synthase (Q65DK0; by sequence model)
- Bacillus mycoides (strain KBAB4) (Bacillus weihenstephanensis): thiE, Thiamine-phosphate synthase (A9VRN4; by sequence model)
- Bacillus pumilus (strain SAFR-032): thiE, Thiamine-phosphate synthase (A8FIR6; by sequence model)
- Bacillus thuringiensis (strain Al Hakam): thiE, Thiamine-phosphate synthase (A0R981; by sequence model)
- Bacillus thuringiensis subsp. konkukian (strain 97-27): thiE, Thiamine-phosphate synthase (Q6HP17; by sequence model)
- Bacillus velezensis (strain DSM 23117 / BGSC 10A6 / LMG 26770 / FZB42) (Bacillus amyloliquefaciens subsp. plantarum): thiE, Thiamine-phosphate synthase (A7ZA58; by sequence model)
- Bacteroides fragilis (strain ATCC 25285 / DSM 2151 / CCUG 4856 / JCM 11019 / LMG 10263 / NCTC 9343 / Onslow / VPI 2553 / EN-2): thiE, Thiamine-phosphate synthase (Q5LCA7; by sequence model)
- Bacteroides fragilis (strain YCH46): thiE, Thiamine-phosphate synthase (Q64TA1; by sequence model)
- Bacteroides thetaiotaomicron (strain ATCC 29148 / DSM 2079 / JCM 5827 / CCUG 10774 / NCTC 10582 / VPI-5482 / E50): thiE, Thiamine-phosphate synthase (Q8AA13; by sequence model)
- Bifidobacterium longum (strain NCC 2705): thiE/thiC, Thiamine biosynthesis bifunctional protein ThiEC (Q8G7X1; by similarity)
- Bordetella avium (strain 197N): thiE, Thiamine-phosphate synthase (Q2KUS6; by sequence model)
- Bordetella bronchiseptica (strain ATCC BAA-588 / NCTC 13252 / RB50) (Alcaligenes bronchisepticus): thiE, Thiamine-phosphate synthase (Q7WF72; by sequence model)
- Bordetella parapertussis (strain 12822 / ATCC BAA-587 / NCTC 13253): thiE, Thiamine-phosphate synthase (Q7W3U2; by sequence model)
- Bordetella pertussis (strain Tohama I / ATCC BAA-589 / NCTC 13251): thiE, Thiamine-phosphate synthase (Q7W049; by sequence model)
- Caldanaerobacter subterraneus subsp. tengcongensis (strain DSM 15242 / JCM 11007 / NBRC 100824 / MB4) (Thermoanaerobacter tengcongensis): thiE, Thiamine-phosphate synthase (Q8R806; by sequence model)
- Caldicellulosiruptor bescii (strain ATCC BAA-1888 / DSM 6725 / KCTC 15123 / Z-1320) (Anaerocellum thermophilum): thiE, Thiamine-phosphate synthase (B9MN52; by sequence model)
- Caldicellulosiruptor saccharolyticus (strain ATCC 43494 / DSM 8903 / Tp8T 6331): thiE, Thiamine-phosphate synthase (A4XG66; by sequence model)
- Caldivirga maquilingensis (strain ATCC 700844 / DSM 13496 / JCM 10307 / IC-167): thiE, Thiamine-phosphate synthase (A8M9N4; by sequence model)
- Campylobacter jejuni (strain RM1221): thiE, Thiamine-phosphate synthase (Q5HU23; by sequence model)
- Campylobacter jejuni subsp. jejuni serotype O:2 (strain ATCC 700819 / NCTC 11168): thiE, Thiamine-phosphate synthase (Q9PNL3; by sequence model)
- Campylobacter jejuni subsp. jejuni serotype O:23/36 (strain 81-176): thiE, Thiamine-phosphate synthase (A1W068; by sequence model)
- Campylobacter jejuni subsp. jejuni serotype O:6 (strain 81116 / NCTC 11828): thiE, Thiamine-phosphate synthase (A8FMD4; by sequence model)
- Caulobacter sp. (strain K31): thiE, Thiamine-phosphate synthase (B0SUK3; by sequence model)
- Chlamydia abortus (strain DSM 27085 / S26/3) (Chlamydophila abortus): thiE, Thiamine-phosphate synthase (Q5L6R5; by sequence model)
- Chlamydia caviae (strain ATCC VR-813 / DSM 19441 / 03DC25 / GPIC) (Chlamydophila caviae): thiE, Thiamine-phosphate synthase (Q824E9; by sequence model)
- Chlorobaculum parvum (strain DSM 263 / NCIMB 8327) (Chlorobium vibrioforme subsp. thiosulfatophilum): thiE, Thiamine-phosphate synthase (B3QNM2; by sequence model)
- Chlorobaculum tepidum (strain ATCC 49652 / DSM 12025 / NBRC 103806 / TLS) (Chlorobium tepidum): thiE, Thiamine-phosphate synthase (Q8KD79; by sequence model)
- Chlorobium limicola (strain DSM 245 / NBRC 103803 / 6330): thiE, Thiamine-phosphate synthase (B3ED41; by sequence model)
- Chlorobium luteolum (strain DSM 273 / BCRC 81028 / 2530) (Pelodictyon luteolum): thiE, Thiamine-phosphate synthase (Q3B4B1; by sequence model)
- Chlorobium phaeobacteroides (strain DSM 266 / SMG 266 / 2430): thiE, Thiamine-phosphate synthase (A1BGM7; by sequence model)
- Chlorobium phaeovibrioides (strain DSM 265 / 1930) (Prosthecochloris vibrioformis (strain DSM 265)): thiE, Thiamine-phosphate synthase (A4SEP8; by sequence model)
- Chloroflexus aurantiacus (strain ATCC 29366 / DSM 635 / J-10-fl): thiE, Thiamine-phosphate synthase (A9WDL8; by sequence model)
- Chromobacterium violaceum (strain ATCC 12472 / DSM 30191 / JCM 1249 / CCUG 213 / NBRC 12614 / NCIMB 9131 / NCTC 9757 / MK): thiE, Thiamine-phosphate synthase (Q7P1R3; by sequence model)
- Citrobacter koseri (strain ATCC BAA-895 / CDC 4225-83 / SGSC4696): thiE, Thiamine-phosphate synthase (A8AKT0; by sequence model)
- Clostridioides difficile (strain 630) (Peptoclostridium difficile): thiE, Thiamine-phosphate synthase (Q186F8; by sequence model)
- Clostridium acetobutylicum (strain ATCC 824 / DSM 792 / JCM 1419 / IAM 19013 / LMG 5710 / NBRC 13948 / NRRL B-527 / VKM B-1787 / 2291 / W): thiE, Thiamine-phosphate synthase (Q97LQ9; by sequence model)
- Clostridium beijerinckii (strain ATCC 51743 / NCIMB 8052) (Clostridium acetobutylicum): thiE, Thiamine-phosphate synthase (A6M1W6; by sequence model)
- Clostridium botulinum (strain 657 / Type Ba4): thiE, Thiamine-phosphate synthase (C3L061; by sequence model)
- Clostridium botulinum (strain ATCC 19397 / Type A): thiE, Thiamine-phosphate synthase (A7FPT0; by sequence model)
- Clostridium botulinum (strain Alaska E43 / Type E3): thiE, Thiamine-phosphate synthase (B2UY65; by sequence model)
- Clostridium botulinum (strain Eklund 17B / Type B): thiE, Thiamine-phosphate synthase (B2TQ13; by sequence model)
- Clostridium botulinum (strain Hall / ATCC 3502 / NCTC 13319 / Type A): thiE, Thiamine-phosphate synthase (A5HYZ3; by sequence model)
- Clostridium botulinum (strain Kyoto / Type A2): thiE, Thiamine-phosphate synthase (C1FSC1; by sequence model)
- Clostridium botulinum (strain Langeland / NCTC 10281 / Type F): thiE, Thiamine-phosphate synthase (A7GAL0; by sequence model)
- Clostridium botulinum (strain Loch Maree / Type A3): thiE, Thiamine-phosphate synthase (B1KV12; by sequence model)
- Clostridium botulinum (strain Okra / Type B1): thiE, Thiamine-phosphate synthase (B1IEG6; by sequence model)
- Clostridium novyi (strain NT): thiE, Thiamine-phosphate synthase (A0Q2A0; by sequence model)
- Clostridium perfringens (strain 13 / Type A): thiE, Thiamine-phosphate synthase (Q8XKQ8; by sequence model)
- Clostridium perfringens (strain ATCC 13124 / DSM 756 / JCM 1290 / NCIMB 6125 / NCTC 8237 / Type A): thiE, Thiamine-phosphate synthase (Q0TQV4; by sequence model)
- Clostridium perfringens (strain SM101 / Type A): thiE, Thiamine-phosphate synthase (Q0STA1; by sequence model)
- Clostridium tetani (strain Massachusetts / E88): thiE, Thiamine-phosphate synthase (Q893R0; by sequence model)
- Coprothermobacter proteolyticus (strain ATCC 35245 / DSM 5265 / OCM 4 / BT): thiE, Thiamine-phosphate synthase (B5Y6I1; by sequence model)
- Corynebacterium efficiens (strain DSM 44549 / YS-314 / AJ 12310 / JCM 11189 / NBRC 100395): thiE, Thiamine-phosphate synthase (Q8FP55; by sequence model); thiED, Thiamine biosynthesis multifunctional protein ThiED (Q8FTH8; by similarity)
- Corynebacterium glutamicum (strain ATCC 13032 / DSM 20300 / JCM 1318 / BCRC 11384 / CCUG 27702 / LMG 3730 / NBRC 12168 / NCIMB 10025 / NRRL B-2784 / 534): theD, Thiamine biosynthesis multifunctional protein ThiED (Q8NQH1; by similarity)
- Corynebacterium jeikeium (strain K411): thiE, Thiamine-phosphate synthase (Q4JVZ1; by sequence model)
- Cronobacter sakazakii (strain ATCC BAA-894) (Enterobacter sakazakii): thiE, Thiamine-phosphate synthase (A7MJ80; by sequence model)
- Dechloromonas aromatica (strain RCB): thiE, Thiamine-phosphate synthase (Q478V2; by sequence model)
- Deinococcus geothermalis (strain DSM 11300 / CIP 105573 / AG-3a): thiE, Thiamine-phosphate synthase (Q1IX16; by sequence model)
- Deinococcus radiodurans (strain ATCC 13939 / DSM 20539 / JCM 16871 / CCUG 27074 / LMG 4051 / NBRC 15346 / NCIMB 9279 / VKM B-1422 / R1): thiE, Thiamine-phosphate synthase (Q9RYX9; by sequence model)
- Desulfitobacterium hafniense (strain DSM 10664 / DCB-2): thiE, Thiamine-phosphate synthase (B8FUD4; by sequence model)
- Desulfitobacterium hafniense (strain Y51): thiE, Thiamine-phosphate synthase (Q24XQ0; by sequence model)
- Dictyoglomus thermophilum (strain ATCC 35947 / DSM 3960 / H-6-12): thiE, Thiamine-phosphate synthase (B5YA97; by sequence model)
- Dictyoglomus turgidum (strain DSM 6724 / Z-1310): thiE, Thiamine-phosphate synthase (B8E358; by sequence model)
- Ectopseudomonas mendocina (strain ymp) (Pseudomonas mendocina): thiE, Thiamine-phosphate synthase (A4XYV5; by sequence model)
- Enterobacter sp. (strain 638): thiE, Thiamine-phosphate synthase (A4W5B6; by sequence model)
- Enterococcus faecalis (strain ATCC 700802 / V583): thiE, Thiamine-phosphate synthase (Q830K5; by sequence model)
- Erythrobacter litoralis (strain HTCC2594): thiE, Thiamine-phosphate synthase (Q2NB00; by sequence model)
- Escherichia coli (strain ATCC 8739 / DSM 1576 / NBRC 3972 / NCIMB 8545 / WDCM 00012 / Crooks): thiE, Thiamine-phosphate synthase (B1IUQ4; by sequence model)
- Escherichia coli (strain SE11): thiE, Thiamine-phosphate synthase (B6I5K4; by sequence model)
- Escherichia coli (strain UTI89 / UPEC): thiE, Thiamine-phosphate synthase (Q1R5V9; by sequence model)
- Escherichia coli O139:H28 (strain E24377A / ETEC): thiE, Thiamine-phosphate synthase (A7ZUK8; by sequence model)
- Escherichia coli O157:H7: thiE, Thiamine-phosphate synthase (Q8X6Y0; by sequence model)
- Escherichia coli O157:H7 (strain EC4115 / EHEC): thiE, Thiamine-phosphate synthase (B5Z089; by sequence model)
- Escherichia coli O1:K1 / APEC: thiE, Thiamine-phosphate synthase (A1AIG4; by sequence model)
- Escherichia coli O6:H1 (strain CFT073 / ATCC 700928 / UPEC): thiE, Thiamine-phosphate synthase (Q8FB78; by sequence model)
- Escherichia coli O6:K15:H31 (strain 536 / UPEC): thiE, Thiamine-phosphate synthase (Q0TA72; by sequence model)
- Escherichia coli O9:H4 (strain HS): thiE, Thiamine-phosphate synthase (A8A793; by sequence model)
- Flavobacterium johnsoniae (strain ATCC 17061 / DSM 2064 / JCM 8514 / BCRC 14874 / CCUG 350202 / NBRC 14942 / NCIMB 11054 / UW101) (Cytophaga johnsonae): thiE, Thiamine-phosphate synthase (A5FJJ1; by sequence model)
- Flavobacterium psychrophilum (strain ATCC 49511 / DSM 21280 / CIP 103535 / JIP02/86): thiE, Thiamine-phosphate synthase (A6GWR9; by sequence model)
- Fusobacterium nucleatum subsp. nucleatum (strain ATCC 25586 / DSM 15643 / BCRC 10681 / CIP 101130 / JCM 8532 / KCTC 2640 / LMG 13131 / VPI 4355): thiE, Thiamine-phosphate synthase (Q8RI59; by sequence model)
- Geobacillus kaustophilus (strain HTA426): thiE, Thiamine-phosphate synthase (Q5KZU0; by sequence model)
- Geobacillus thermodenitrificans (strain NG80-2): thiE, Thiamine-phosphate synthase (A4IN28; by sequence model)
- Geobacter sulfurreducens (strain ATCC 51573 / DSM 12127 / PCA): thiE, Putative thiamine-phosphate synthase (P61411); thiDE, Thiamine biosynthesis bifunctional protein ThiED (P61422; by similarity)
- Gloeobacter violaceus (strain ATCC 29082 / PCC 7421): thiE, Thiamine-phosphate synthase (Q7NNK8; by sequence model)
- Haemophilus influenzae (strain 86-028NP): thiE, Thiamine-phosphate synthase (Q4QNC6; by sequence model)
- Haemophilus influenzae (strain ATCC 51907 / DSM 11121 / KW20 / Rd): thiE, Thiamine-phosphate synthase (P71350; by sequence model)
- Haemophilus influenzae (strain PittEE): thiE, Thiamine-phosphate synthase (A5UA71; by sequence model)
- Haemophilus influenzae (strain PittGG): thiE, Thiamine-phosphate synthase (A5UGT0; by sequence model)
- Halalkalibacterium halodurans (strain ATCC BAA-125 / DSM 18197 / FERM 7344 / JCM 9153 / C-125) (Bacillus halodurans): thiE, Thiamine-phosphate synthase (Q9KCY8; by sequence model)
- Haloarcula marismortui (strain ATCC 43049 / DSM 3752 / JCM 8966 / VKM B-1809) (Halobacterium marismortui): thiE, Thiamine-phosphate synthase (Q5V0G6; by sequence model)
- Haloquadratum walsbyi (strain DSM 16790 / HBSQ001): thiE, Thiamine-phosphate synthase (Q18GX9; by sequence model)
- Halorhodospira halophila (strain DSM 244 / SL1) (Ectothiorhodospira halophila (strain DSM 244 / SL1)): thiE, Thiamine-phosphate synthase (A1WYL4; by sequence model)
- Helicobacter pylori (strain ATCC 700392 / 26695) (Campylobacter pylori): thiE, Thiamine-phosphate synthase (O25514; by sequence model)
- Helicobacter pylori (strain HPAG1): thiE, Thiamine-phosphate synthase (Q1CT27; by sequence model)
- Helicobacter pylori (strain J99 / ATCC 700824) (Campylobacter pylori J99): thiE, Thiamine-phosphate synthase (Q9ZL01; by sequence model)
- Helicobacter pylori (strain Shi470): thiE, Thiamine-phosphate synthase (B2USY5; by sequence model)
- Herpetosiphon aurantiacus (strain ATCC 23779 / DSM 785 / 114-95): thiE, Thiamine-phosphate synthase (A9AZD9; by sequence model)
- Histophilus somni (strain 129Pt) (Haemophilus somnus): thiE, Thiamine-phosphate synthase (Q0I131; by sequence model)
- Hydrogenobaculum sp. (strain Y04AAS1): thiE, Thiamine-phosphate synthase (B4U6B2; by sequence model)
- Hyphomonas neptunium (strain ATCC 15444): thiE, Thiamine-phosphate synthase (Q0BXD3; by sequence model)
- Janthinobacterium sp. (strain Marseille) (Minibacterium massiliensis): thiE, Thiamine-phosphate synthase (A6SUR1; by sequence model)
- Kineococcus radiotolerans (strain ATCC BAA-149 / DSM 14245 / SRS30216): thiE, Thiamine-phosphate synthase (A6W6A2; by sequence model)
- Klebsiella pneumoniae subsp. pneumoniae (strain ATCC 700721 / MGH 78578): thiE, Thiamine-phosphate synthase (A6TGQ0; by sequence model)
- Koribacter versatilis (strain Ellin345): thiE, Thiamine-phosphate synthase (Q1ILG3; by sequence model)
- Lacticaseibacillus casei (strain BL23) (Lactobacillus casei): thiE, Thiamine-phosphate synthase (B3W783; by sequence model)
- Lacticaseibacillus paracasei (strain ATCC 334 / BCRC 17002 / CCUG 31169 / CIP 107868 / KCTC 3260 / NRRL B-441) (Lactobacillus paracasei): thiE, Thiamine-phosphate synthase (Q03CB2; by sequence model)
- Lactiplantibacillus plantarum (strain ATCC BAA-793 / NCIMB 8826 / WCFS1) (Lactobacillus plantarum): thiE, Thiamine-phosphate synthase (Q890C0; by sequence model)
- Lactococcus lactis subsp. cremoris (strain MG1363): thiE, Thiamine-phosphate synthase (A2RKJ7; by sequence model)
- Lactococcus lactis subsp. cremoris (strain SK11): thiE, Thiamine-phosphate synthase (Q02YS6; by sequence model)
- Lactococcus lactis subsp. lactis (strain IL1403) (Streptococcus lactis): thiE, Thiamine-phosphate synthase (Q9CG48; by sequence model)
- Laribacter hongkongensis (strain HLHK9): thiE, Thiamine-phosphate synthase (C1DCM3; by sequence model)
- Latilactobacillus sakei subsp. sakei (strain 23K) (Lactobacillus sakei subsp. sakei): thiE, Thiamine-phosphate synthase (Q38ZM1; by sequence model)
- Lawsonia intracellularis (strain PHE/MN1-00): thiE, Thiamine-phosphate synthase (Q1MRJ6; by sequence model)
- Leptospira biflexa serovar Patoc (strain Patoc 1 / ATCC 23582 / Paris): thiE, Thiamine-phosphate synthase (B0SMR9; by sequence model)
- Leptospira biflexa serovar Patoc (strain Patoc 1 / Ames): thiE, Thiamine-phosphate synthase (B0SE83; by sequence model)
- Leuconostoc citreum (strain KM20): thiE, Thiamine-phosphate synthase (B1MX63; by sequence model)
- Levilactobacillus brevis (strain ATCC 367 / BCRC 12310 / CIP 105137 / JCM 1170 / LMG 11437 / NCIMB 947 / NCTC 947) (Lactobacillus brevis): thiE, Thiamine-phosphate synthase (Q03NS1; by sequence model)
- Limosilactobacillus fermentum (strain NBRC 3956 / LMG 18251) (Lactobacillus fermentum): thiE, Thiamine-phosphate synthase (B2GBV5; by sequence model)
- Limosilactobacillus reuteri (strain DSM 20016) (Lactobacillus reuteri): thiE, Thiamine-phosphate synthase (A5VKA1; by sequence model)
- Limosilactobacillus reuteri subsp. reuteri (strain JCM 1112) (Lactobacillus reuteri): thiE, Thiamine-phosphate synthase (B2G7Q4; by sequence model)
- Listeria innocua serovar 6a (strain ATCC BAA-680 / CLIP 11262): thiE, Thiamine-phosphate synthase (Q92EW5; by sequence model)
- Listeria monocytogenes serotype 4a (strain HCC23): thiE, Thiamine-phosphate synthase (B8DET0; by sequence model)
- Listeria monocytogenes serotype 4b (strain CLIP80459): thiE, Thiamine-phosphate synthase (C1KZ34; by sequence model)
- Listeria monocytogenes serotype 4b (strain F2365): thiE, Thiamine-phosphate synthase (Q723Y9; by sequence model)
- Listeria monocytogenes serovar 1/2a (strain ATCC BAA-679 / EGD-e): thiE, Thiamine-phosphate synthase (Q8YA44; by sequence model)
- Listeria welshimeri serovar 6b (strain ATCC 35897 / DSM 20650 / CCUG 15529 / CIP 8149 / NCTC 11857 / SLCC 5334 / V8): thiE, Thiamine-phosphate synthase (A0AFC5; by sequence model)
- Lysinibacillus sphaericus (strain C3-41): thiE, Thiamine-phosphate synthase (B1HX34; by sequence model)
- Mannheimia succiniciproducens (strain KCTC 0769BP / MBEL55E): thiE, Thiamine-phosphate synthase (Q65US7; by sequence model)
- Marinobacter nauticus (strain ATCC 700491 / DSM 11845 / VT8) (Marinobacter aquaeolei): thiE, Thiamine-phosphate synthase (A1TYG6; by sequence model)
